acetoacetate decarboxylase
Rhea reaction RHEA:19729

Enzyme classification: EC 4.1.1.4, acetoacetate decarboxylase
Equation: acetoacetate + H(+) = acetone + CO2
Left side:
- acetoacetate: CHEBI:13705; formula C4H5O3, charge -1; SMILES CC(=O)CC(=O)[O-]
- H(+) [hydron]: CHEBI:15378; formula H, charge 1; SMILES [H+]
Right side:
- acetone: CHEBI:15347; formula C3H6O, charge 0; SMILES CC(C)=O
- CO2 [carbon dioxide]: CHEBI:16526; formula CO2, charge 0; SMILES O=C=O
Reaction SMILES (left to right): CC(=O)CC(=O)[O-].[H+]>>CC(C)=O.O=C=O
Status: approved, chemically balanced.
Gene Ontology function: GO:0047602 acetoacetate decarboxylase activity
Cross-references: MetaCyc ACETOACETATE-DECARBOXYLASE-RXN; KEGG R01366

Enzymes curated in Swiss-Prot (33 proteins, 30 organisms):
- Chromobacterium violaceum (strain ATCC 12472 / DSM 30191 / JCM 1249 / CCUG 213 / NBRC 12614 / NCIMB 9131 / NCTC 9757 / MK): adc, Acetoacetate decarboxylase (Q7NSA6; experimental; PMID:19458715)
- Clostridium acetobutylicum (strain ATCC 824 / DSM 792 / JCM 1419 / IAM 19013 / LMG 5710 / NBRC 13948 / NRRL B-527 / VKM B-1787 / 2291 / W): adc, Acetoacetate decarboxylase (P23670; experimental; PMID:19458715, PMID:2268159, PMID:8555196)
- Acidiphilium cryptum (strain JF-5): adc, Acetoacetate decarboxylase (A5FVT7; by sequence model)
- Beijerinckia indica subsp. indica (strain ATCC 9039 / DSM 1715 / NCIMB 8712): adc, Acetoacetate decarboxylase (B2IJF4; by sequence model)
- Bordetella avium (strain 197N): adc, Acetoacetate decarboxylase (Q2L048; by sequence model)
- Bradyrhizobium diazoefficiens (strain JCM 10833 / BCRC 13528 / IAM 13628 / NBRC 14792 / USDA 110): adc1, Acetoacetate decarboxylase 1 (Q89CN4; by sequence model); adc2, Acetoacetate decarboxylase 2 (Q89EP4; by sequence model)
- Burkholderia ambifaria (strain ATCC BAA-244 / DSM 16087 / CCUG 44356 / LMG 19182 / AMMD) (Burkholderia cepacia (strain AMMD)): adc, Acetoacetate decarboxylase (Q0B5P1; by sequence model)
- Burkholderia ambifaria (strain MC40-6): adc, Acetoacetate decarboxylase (B1YXQ0; by sequence model)
- Burkholderia cenocepacia (strain ATCC BAA-245 / DSM 16553 / LMG 16656 / NCTC 13227 / J2315 / CF5610) (Burkholderia cepacia (strain J2315)): adc, Acetoacetate decarboxylase (B4EG09; by sequence model)
- Burkholderia cenocepacia (strain HI2424): adc, Acetoacetate decarboxylase (A0B471; by sequence model)
- Burkholderia lata (strain ATCC 17760 / DSM 23089 / LMG 22485 / NCIMB 9086 / R18194 / 383): adc, Acetoacetate decarboxylase (Q38ZU0; by sequence model)
- Burkholderia mallei (strain ATCC 23344): adc, Acetoacetate decarboxylase (Q62EK3; by sequence model)
- Burkholderia mallei (strain NCTC 10229): adc, Acetoacetate decarboxylase (A2RZY1; by sequence model)
- Burkholderia mallei (strain NCTC 10247): adc, Acetoacetate decarboxylase (A3MAE3; by sequence model)
- Burkholderia multivorans (strain ATCC 17616 / 249): adc, Acetoacetate decarboxylase (A9AR15; by sequence model)
- Burkholderia orbicola (strain AU 1054): adc, Acetoacetate decarboxylase (Q1BK36; by sequence model)
- Burkholderia orbicola (strain MC0-3): adc, Acetoacetate decarboxylase (B1K259; by sequence model)
- Burkholderia pseudomallei (strain 1710b): adc, Acetoacetate decarboxylase (Q3JIC1; by sequence model)
- Burkholderia pseudomallei (strain K96243): adc, Acetoacetate decarboxylase (Q63PC7; by sequence model)
- Burkholderia vietnamiensis (strain G4 / LMG 22486) (Burkholderia cepacia (strain R1808)): adc, Acetoacetate decarboxylase (A4JKF7; by sequence model)
- Clostridium beijerinckii (Clostridium MP): adc, Acetoacetate decarboxylase (Q9RPK1; by sequence model)
- Clostridium beijerinckii (strain ATCC 51743 / NCIMB 8052) (Clostridium acetobutylicum): adc, Acetoacetate decarboxylase (A6M020; by sequence model)
- Clostridium botulinum (strain Eklund 17B / Type B): adc, Acetoacetate decarboxylase (B2TLN8; by sequence model)
- Clostridium pasteurianum: adc, Acetoacetate decarboxylase (P81336; by similarity)
- Mesorhizobium japonicum (strain LMG 29417 / CECT 9101 / MAFF 303099) (Mesorhizobium loti (strain MAFF 303099)): adc1, Acetoacetate decarboxylase 1 (Q98AN6; by sequence model); adc3, Acetoacetate decarboxylase 3 (Q98FS9; by sequence model); adc2, Acetoacetate decarboxylase 2 (Q98IH6; by sequence model)
- Paraburkholderia phytofirmans (strain DSM 17436 / LMG 22146 / PsJN) (Burkholderia phytofirmans): adc, Acetoacetate decarboxylase (B2T319; by sequence model)
- Paraburkholderia xenovorans (strain LB400): adc, Acetoacetate decarboxylase (Q141C9; by sequence model)
- Ralstonia nicotianae (strain ATCC BAA-1114 / GMI1000) (Ralstonia solanacearum): adc, Acetoacetate decarboxylase (Q8XR10; by sequence model)
- Ralstonia pickettii (strain 12J): adc, Acetoacetate decarboxylase (B2UIG7; by sequence model)
- Streptomyces nogalater: adc, Acetoacetate decarboxylase (Q9EYI7; by sequence model)

Literature: PMID:19458715, PMID:5911291
